Possible Homo sapiens genes, matched automatically to the figure's text: INSR, EGFR, PDK1, MTOR, HDAC1, ATM, BRCA1, BAD, BCL2, PLK1, RRM2

Caption: MCF7-related generic pathway map
Paper: A linear programming computational framework integrates phosphor-proteomics and prior knowledge to predict drug efficacy. Zhiwei Ji, et al. BMC Syst Biol. 2017;11(Suppl 7):127. PMC5763468, F2
Pathway figure: MCF7-related generic pathway map
